Type: small molecule
Organism: Homo sapiens

Curated causal relations that act on it:
AMPD1 (AMP deaminase 1) down-regulates the quantity of [this small molecule] by chemical modification.
  Evidence (PMID 1631143; Homo sapiens, skeletal muscle): AMP deaminase (AMPD; EC 3.5.4.6) is encoded by a multigene family in mammals. The AMPD1 gene is expressed at high levels in skeletal muscle, where this enzyme is thought to play an important role in energy metabolism. AMP deaminase (AMPD; EC 3.5.4.6), an enzyme that catalyzes deamination of AMP to IMP, and the purine nucleotide cycle, of which AMPD is one component, play a central role in purine nucleotide interconversion in eukaryotic cells.

Regulated entity: adenosine 5'-monophosphate
Identifier: CHEBI:16027